Pathway: fatty acid biosynthesis
Organism: Leptospira interrogans serogroup Icterohaemorrhagiae serovar copenhageni (strain Fiocruz L1-130)

Class: Lipid metabolism

Member: Acyl carrier protein, gene acpP (LIC_20065), UniProt Q75FW6
  Location: Cytoplasm
  Function: Carrier of the growing fatty acid chain in fatty acid biosynthesis.
  Evidence for the pathway: by sequence model
